Embramine H1-Antihistamine Action
Source: PathBank, through Pathway Commons. Organism: Homo sapiens.
Genes (8): GNAQ, GNB1, GNG2, HRH1, ITPR1, NFKB1, PLCB1, PRKCB
Small molecules (5): 1,2-diacyl-sn-glycerol; 1-phosphatidyl-1D-myo-inositol 4,5-bisphosphate; 1D-myo-inositol 1,4,5-trisphosphate; calcium(2+); histamine
The pairs below are inferred automatically from reactions and complexes. Any citations are for those, not for the pair itself.

Network:
- histamine affects HRH1 [PMID 2419744, 11238657, 12147327, 16354729, 18360087, 23333628].
- 1-phosphatidyl-1D-myo-inositol 4,5-bisphosphate is consumed under control of PLCB1 [PMID 11672421, 11752597, 15219998, 15343367, 17376402].
- 1-phosphatidyl-1D-myo-inositol 4,5-bisphosphate is used to produce 1D-myo-inositol 1,4,5-trisphosphate [PMID 7486687, 10579907, 11399424, 11672421, 11752597, 13678960 and 5 more]; 1,2-diacyl-sn-glycerol.
- PLCB1 controls production of 1D-myo-inositol 1,4,5-trisphosphate [PMID 1319997, 1328213, 1708307, 2558572, 3144974, 7683662 and 35 more]; 1,2-diacyl-sn-glycerol [PMID 1333955, 1374290, 1376928, 1599430, 1644792, 1705565 and 20 more].
- ITPR1 controls transport of the chemical calcium(2+) [PMID 1693919, 11413485, 12471263, 15545263, 16920709, 17429043 and 5 more].
- Found in complexes with one another: GNAQ, GNB1, GNG2, HRH1 [PMID 7972043, 9238069, 10518015, 15004227, 15782186, 16099817 and 3 more].
- GNAQ interacts with PLCB1 [PMID 11753430, 12193606, 16754659].
- NFKB1 interacts with PRKCB.